Curated chemical-gene interactions, Comparative Toxicogenomics Database
Organism: Homo sapiens

The compound results in decreased expression of protein:
- BCL2L1, BID, BIRC5, CCND1, CHUK (PMID 19960011)

The compound binds to promoter:
- BIRC5 (PMID 17968851)

The compound results in decreased expression of mRNA:
- BIRC5 (PMID 17531122)

The compound results in increased activity of protein:
- CASP3 (PMID 17531122)

The compound results in decreased phosphorylation of protein:
- NFKBIA (PMID 19960011)

The compound affects the localization of protein:
- RELA (PMID 19960011)

The compound results in increased expression of protein:
- TNFAIP3 (PMID 19960011)

Compound: berbamine (MeSH C027870)
